EC 3.2.1.41: pullulanase (BRENDA) (part 2 of 6)
Reaction: (Glcalpha(1-4)Glcalpha(1-4)Glcalpha(1-6))n + H2O = alpha-D-glucopyranosyl-(1-4)-alpha-D-glucopyranosyl-(1-4)-alpha-D-glucopyranose + (Glcalpha(1-4)Glcalpha(1-4)Glcalpha(1-6))n-1

Protein in Oryza sativa: rice [Yamada 1981a, Yamada 1979]; studied in [Yamasaki 2008, Fujita 2009]; O64454, P93416 (O64454: single copy gene on rice chromosome 4; ssp. indica cv. 9311, and ssp. japonica cv.Wuxiangjing 9, gene OsPUL; P93416: coding region of the OsPUL gene; ssp. indica cv. 9311, and ssp. japonica cv.Wuxiangjing 9, gene OsPUL) [Li 2009]
Natural substrates and products in Oryza sativa: amylopectin + H2O -> maltooligosaccharides + maltose (branched polysaccharides) [Yamada 1981a, Yamada 1979]; pullulan + H2O -> maltotriose + ? [Yamada 1981a, Yamada 1979]
Substrates and products in Oryza sativa: amylopectin + H2O -> maltooligosaccharides + maltose [Yamada 1981a, Yamada 1979]; glycogen beta-limit dextrin + H2O -> maltotriose + maltose + maltosetetraose [Yamada 1979]; soluble starch -> maltotriose + maltose [Yamada 1979]; amylopectin + H2O -> maltooligosaccharides + maltose (product: 34.1% of the rate with pullulan) [Yamasaki 2008]; beta-limit dextrin + H2O -> ? (product: 19.5% of the rate with pullulan) [Yamasaki 2008]; glycogen + H2O -> maltooligosaccharides + maltose (product: 6.3% of the rate with pullulan) [Yamasaki 2008]; enzyme exhibits alpha-glucosyltransfer activity and produces an alpha-(1-6) linked compound of two maltotriose molecules from pullulan [Yamasaki 2008]; pullulan + H2O -> maltotriose + ? (preferred substrate) [Yamasaki 2008]; soluble starch -> maltotriose + maltose (product: 15.8% of the rate with pullulan) [Yamasaki 2008]
Inhibitors (-) in Oryza sativa: beta-cyclodextrin [Yamasaki 2008]; Co2+ (5 mM, at least 60% inhibition) [Yamasaki 2008]; Cu2+ (5 mM, at least 60% inhibition) [Yamasaki 2008]; Hg2+ (5 mM, at least 60% inhibition) [Yamasaki 2008]; pullulan (substrate inhibition above 0.1%) [Yamasaki 2008]; Zn2+ (5 mM, at least 60% inhibition) [Yamasaki 2008]
kcat in Oryza sativa: 2.18 s-1 for amylopectin (37°C, pH 6.0) [Yamasaki 2008]; 2.89 s-1 for soluble starch (37°C, pH 6.0) [Yamasaki 2008]; 3.31 s-1 for beta-limit dextrin (37°C, pH 6.0) [Yamasaki 2008]; 23.1 s-1 for pullulan (37°C, pH 6.0) [Yamasaki 2008]
Specific activity in Oryza sativa: 16.5-29.8 µmol/min/mg [Yamada 1981a, Yamada 1979]
Source tissue in Oryza sativa: seed (pullulanase from germinating and nongerminating seed are the same protein) [Yamasaki 2008]; anther [Li 2009]; embryo [Li 2009]; leaf [Li 2009]; leaf base [Li 2009]; quantitative real-time PCR analysis of the expression pattern of the OsPUL gene in different tissues as well as in seeds at different developmental stages, overview [Li 2009]; pollen [Li 2009]; root [Li 2009]; seed (developing endosperm, expression of the OsPUL gene encoding a pullulanase-type debranching enzyme during seed development and germination in rice, the OsPUL promoter actively functions in the late stage of seed germination, overview) [Li 2009]; seed coat [Li 2009]; stem [Li 2009]; stem node [Li 2009]
Variants in Oryza sativa: investigation of the function of pullulanase in starch biosynthesis using the mutant lines e10-/- and i16-/- containing the Tos17 insertion at exon 10 and intron 16 of the OsPUL gene, respectively, and EM1003, a product of N-methyl-N-nitrosourea mutagenesis, which mutated from C to T at 1266 bp before the start codon. Reduction of pullulanase activity has no effects on the other enzymes involved in starch biosynthesis. Short chains with a degree of polymerizytion below 14 are increased in the mutants compared with wild-type. The alpha-glucan composition and the structure of the starch components of the mutants is essentially the same, although the average chain length of the B2,3 chains of amylopectin in the mutants is about 3 residues longer than that of wild-type. Pullulanase fucntion may partially overlap with that of isoamylase 1 [Fujita 2009]; construction of GUS expressing transgenic rice lines by Agrobacterium tumefaciens transfection, overview [Li 2009]
Subunits in Oryza sativa: monomer (1 * 100000, SDS-PAGE) [Yamasaki 2008]
Molecular weight in Oryza sativa: 70000 Da (gel filtration) [Yamada 1981a]; 100000 Da (1 * 100000, SDS-PAGE) [Yamasaki 2008]; 105000 Da (gel filtration) [Yamasaki 2008]
pH optimum in Oryza sativa: 5.6 [Yamada 1981a, Yamada 1979]; 6 [Yamasaki 2008]
Temperature optimum in Oryza sativa: 55 °C [Yamasaki 2008]; 37 °C (assay at) [Li 2009]
pI in Oryza sativa: 4.7 [Yamasaki 2008]
pH stability in Oryza sativa: 5.5-8 (at 30°C) [Yamasaki 2008]
Thermal stability in Oryza sativa: 50 °C (stable up to) [Yamasaki 2008]
Cloning in Oryza sativa: quantitative real-time PCR analysis of the expression pattern of the OsPUL gene from Oryza sativa ssp. indica cv. 9311 encoding a pullulanase-type debranching enzyme in different tissues as well as in seeds at different developmental stages, the OsPUL promoter actively functions in the late stage of seed germination, overview. Transcriptional profiling and regulatory elements of endogenous OsPUL gene in rice [Li 2009]
Purification in Oryza sativa: to homogeneity [Yamada 1981a]
Names used in Oryza sativa: pullulanase type II (hydrolyzes (1-6)-alpha-D-glucosidic linkages in pullulan and (1-4)-alpha-linkages in other polysaccharides) [Yamada 1981a, Yamada 1979]

Protein in Bacillus sp. (in: Bacteria): studied in [Nakamura 1975, Kim 1993]; from soil in India [Kunamneni 2006]
Natural substrates and products in Bacillus sp. (in: Bacteria): amylopectin + H2O -> maltooligosaccharides + maltose (branched polysaccharides) [Nakamura 1975, Kim 1993]; pullulan + H2O -> maltotriose + ? [Nakamura 1975, Kim 1993]
Substrates and products in Bacillus sp. (in: Bacteria): amylopectin + H2O -> maltooligosaccharides + maltose [Nakamura 1975, Kim 1993]; glycogen + H2O -> maltooligosaccharides + maltose [Nakamura 1975, Kim 1993]; dextrin + H2O -> maltooligosaccharides + maltose [Kim 1993]; glycogen beta-limit dextrin + H2O -> maltotriose + maltose + maltosetetraose [Kim 1993]; pullulan + H2O -> maltotriose + maltose [Kunamneni 2006]
Metals and ions in Bacillus sp. (in: Bacteria): Ca2+ [Kim 1993]; Co2+ (slightly stimulated) [Kim 1993]; K+ (slightly stimulated) [Kim 1993]; Mg2+ (slightly stimulated) [Kim 1993]; Mn2+ (highly stimulated) [Kim 1993]; Na+ (slightly stimulated) [Kim 1993]; Ni2+ (slightly stimulated) [Kim 1993]; Ca2+ (activating) [Kunamneni 2006]; Cu2+ (partially inactivating) [Kunamneni 2006]; Hg2+ (complete inactivating) [Kunamneni 2006]; Mn2+ (activating) [Kunamneni 2006]; Fe2+, Mg2+, Ba2+, K+, Na+ or Zn2+ have no effect [Kunamneni 2006]
Activators (+) in Bacillus sp. (in: Bacteria): dithiothreitol [Kunamneni 2006]
Inhibitors (-) in Bacillus sp. (in: Bacteria): Cu2+ [Nakamura 1975, Kim 1993]; Hg2+ [Nakamura 1975]; Zn2+ [Nakamura 1975, Kim 1993]; Fe2+ [Kim 1993]; Fe3+ [Kim 1993]; EDTA has no effect, phenylmethanesulfonyl fluoride and diisopropylflurophosphate have almost no effect [Kunamneni 2006]; N-bromosuccinimide (inhibitory at 10mM) [Kunamneni 2006]
Specific activity in Bacillus sp. (in: Bacteria): 151.5 µmol/min/mg (after purification) [Kunamneni 2006]
Localisation in Bacillus sp. (in: Bacteria): extracellular [Nakamura 1975, Kim 1993, Kunamneni 2006]
Molecular weight in Bacillus sp. (in: Bacteria): 92000 Da (gel electrophoresis) [Nakamura 1975]; 120000 Da (SDS-PAGE) [Kim 1993]; 106000 Da (SDS-PAGE) [Kunamneni 2006]
pH optimum in Bacillus sp. (in: Bacteria): 8.5-9 [Nakamura 1975, Kim 1993]; 6 [Kunamneni 2006]
pH range in Bacillus sp. (in: Bacteria): 4-12 [Nakamura 1975]; 5-7 [Kunamneni 2006]
Temperature optimum in Bacillus sp. (in: Bacteria): 55 °C (pullulan) [Nakamura 1975]; 60 °C [Kim 1993]; 90 °C [Kunamneni 2006]
Temperature range in Bacillus sp. (in: Bacteria): 60 °C (pullulan) [Nakamura 1975]; 80-100 °C [Kunamneni 2006]
pH stability in Bacillus sp. (in: Bacteria): 6.5-11 [Nakamura 1975]; 4-11 (stable at 4°C for 24 h) [Kim 1993]
Thermal stability in Bacillus sp. (in: Bacteria): 50 °C (instable above) [Nakamura 1975]; 85 °C (stability increased by pullulan) [Kim 1993]
Purification in Bacillus sp. (in: Bacteria): ammonium sulfate precipitation, anion exchange and gel filtration chromatography [Kunamneni 2006]
Application in Bacillus sp. (in: Bacteria): industry (in the starch processing industry for the production of sugar syrups) [Kunamneni 2006]
Names used in Bacillus sp. (in: Bacteria): pullulanase type I (hydrolyzes (1-6)-alpha-D-glucosidic linkages in pullulan) [Nakamura 1975, Kim 1993]; pullulanase [Kunamneni 2006]; pullulanase type I [Kunamneni 2006]

Protein in Thermoanaerobacter thermohydrosulfuricus: studied in [Saha 1988, Melasniemi 1987, Hyun 1985, Spreinat 1990]
Natural substrates and products in Thermoanaerobacter thermohydrosulfuricus: amylopectin + H2O -> maltooligosaccharides + maltose (branched polysaccharides) [Saha 1988, Melasniemi 1987, Hyun 1985, Spreinat 1990]; pullulan + H2O -> maltotriose + ? [Saha 1988, Melasniemi 1987, Hyun 1985, Spreinat 1990]
Substrates and products in Thermoanaerobacter thermohydrosulfuricus: amylopectin + H2O -> maltooligosaccharides + maltose [Saha 1988, Melasniemi 1987, Hyun 1985, Spreinat 1990]; glycogen + H2O -> maltooligosaccharides + maltose [Saha 1988, Spreinat 1990]; glycogen beta-limit dextrin + H2O -> maltotriose + maltose + maltosetetraose [Saha 1988]; soluble starch -> maltotriose + maltose [Saha 1988, Spreinat 1990]; amylose + H2O -> maltooligosaccharides + maltose [Melasniemi 1987, Spreinat 1990]; maltoheptaose + H2O -> maltotriose + maltose + D-glucose [Spreinat 1990]; maltohexaose + H2O -> maltotriose + maltose + D-glucose + maltotetraose [Spreinat 1990]; maltopentaose + H2O -> maltotriose + maltose [Spreinat 1990]; maltotetraose + H2O -> maltose + glucose + maltotriose [Spreinat 1990]
Metals and ions in Thermoanaerobacter thermohydrosulfuricus: Co2+ [Saha 1988]; Ca2+ [Melasniemi 1987]
Activators (+) in Thermoanaerobacter thermohydrosulfuricus: dithiothreitol [Saha 1988]
Inhibitors (-) in Thermoanaerobacter thermohydrosulfuricus: Cyclodextrins [Saha 1988]; EDTA [Saha 1988, Melasniemi 1987]; Fe3+ [Saha 1988]; N-bromosuccinimide [Saha 1988]; Zn2+ [Saha 1988]
kcat in Thermoanaerobacter thermohydrosulfuricus: 271 s-1 for pullulan [Saha 1988]
Specific activity in Thermoanaerobacter thermohydrosulfuricus: 481 µmol/min/mg [Saha 1988]
Localisation in Thermoanaerobacter thermohydrosulfuricus: membrane [Saha 1988]; extracellular [Melasniemi 1987, Spreinat 1990]
Post-translational modification in Thermoanaerobacter thermohydrosulfuricus: glycoprotein [Saha 1988]
Subunits in Thermoanaerobacter thermohydrosulfuricus: monomer (1 * 133000, gel electrophoresis) [Saha 1988]; monomer [Spreinat 1990]
Molecular weight in Thermoanaerobacter thermohydrosulfuricus: 133000 Da (gel filtration) [Saha 1988]; 120000 Da (SDS-PAGE) [Spreinat 1990]
pH optimum in Thermoanaerobacter thermohydrosulfuricus: 5.5 [Saha 1988, Hyun 1985]; 5.6 [Melasniemi 1987]; 5.5-6 [Spreinat 1990]
pH range in Thermoanaerobacter thermohydrosulfuricus: 8 (not active above) [Saha 1988]; 4-7.5 [Melasniemi 1987]; 3-8 [Hyun 1985]
Temperature optimum in Thermoanaerobacter thermohydrosulfuricus: 90 °C [Saha 1988, Melasniemi 1987]; 85 °C [Hyun 1985]; 60-65 °C [Spreinat 1990]
Temperature range in Thermoanaerobacter thermohydrosulfuricus: 60-75 °C [Spreinat 1990]
pH stability in Thermoanaerobacter thermohydrosulfuricus: 3-5 [Saha 1988]; 4.5-10.5 [Melasniemi 1987]; 4.5-5.5 [Hyun 1985]
Thermal stability in Thermoanaerobacter thermohydrosulfuricus: 90 °C (instable above) [Saha 1988]; 85 °C (not stable above) [Melasniemi 1987]
Organic solvents in Thermoanaerobacter thermohydrosulfuricus: Ethanol (stable in 10%) [Hyun 1985]
Purification in Thermoanaerobacter thermohydrosulfuricus: to homogeneity [Saha 1988]
Names used in Thermoanaerobacter thermohydrosulfuricus: pullulanase type II (hydrolyzes (1-6)-alpha-D-glucosidic linkages in pullulan and (1-4)-alpha-linkages in other polysaccharides) [Saha 1988, Melasniemi 1987, Hyun 1985, Spreinat 1990]

Protein in Geobacillus stearothermophilus: studied in [Kuruki 1988, Kambourova 1992]
Natural substrates and products in Geobacillus stearothermophilus: amylopectin + H2O -> maltooligosaccharides + maltose (branched polysaccharides) [Kuruki 1988, Kambourova 1992]; pullulan + H2O -> maltotriose + ? [Kuruki 1988, Kambourova 1992]
Substrates and products in Geobacillus stearothermophilus: amylopectin + H2O -> maltooligosaccharides + maltose [Kuruki 1988, Kambourova 1992]; amylose + H2O -> maltooligosaccharides + maltose (weakly) [Kambourova 1992]; dextrin + H2O -> maltooligosaccharides + maltose [Kambourova 1992]; glycogen + H2O -> maltooligosaccharides + maltose [Kambourova 1992]; maltoheptaose + H2O -> maltotriose + maltose + D-glucose [Kambourova 1992]; maltohexaose + H2O -> maltotriose + maltose + D-glucose + maltotetraose [Kambourova 1992]; maltopentaose + H2O -> maltotriose + maltose [Kambourova 1992]; maltotetraose + H2O -> maltose + glucose + maltotriose [Kambourova 1992]
Metals and ions in Geobacillus stearothermophilus: Ba2+ (highly stimulated) [Kuruki 1988]; Ca2+ (highly stimulated) [Kuruki 1988]; Co2+ (slightly stimulated) [Kuruki 1988]; Fe2+ (slightly stimulated) [Kuruki 1988]; Mg2+ (slightly stimulated) [Kuruki 1988]; Mn2+ (slightly stimulated) [Kuruki 1988]
Inhibitors (-) in Geobacillus stearothermophilus: Cu2+ [Kuruki 1988, Kambourova 1992]; EDTA [Kuruki 1988]; Zn2+ [Kuruki 1988, Kambourova 1992]; 1,10-phenanthroline [Kambourova 1992]; Ca2+ [Kambourova 1992]; Co2+ [Kambourova 1992]; Fe3+ [Kambourova 1992]; Mg2+ [Kambourova 1992]; Mn2+ [Kambourova 1992]; N-bromosuccinimide [Kambourova 1992]; phenylmethylsulfonyl fluoride (partially) [Kambourova 1992]
Specific activity in Geobacillus stearothermophilus: 49.6 µmol/min/mg [Kuruki 1988]
Localisation in Geobacillus stearothermophilus: extracellular [Kuruki 1988, Kambourova 1992]
Subunits in Geobacillus stearothermophilus: monomer (1 * 83000, gel electrophoresis) [Kuruki 1988]
Molecular weight in Geobacillus stearothermophilus: 83000 Da (gel electrophoresis) [Kuruki 1988]; 53000-56000 Da (gel filtration, gel electrophoresis) [Kambourova 1992]
pH optimum in Geobacillus stearothermophilus: 6 [Kuruki 1988]; 7 [Kambourova 1992]
pH range in Geobacillus stearothermophilus: 4-10 [Kuruki 1988]; 4.5-9 [Kambourova 1992]
Temperature optimum in Geobacillus stearothermophilus: 65 °C [Kuruki 1988]; 60-65 °C [Kambourova 1992]
Temperature range in Geobacillus stearothermophilus: 25-75 °C [Kambourova 1992]
pH stability in Geobacillus stearothermophilus: 6-8.5 [Kuruki 1988]
Thermal stability in Geobacillus stearothermophilus: 60 °C (no loss of activity after 10 min) [Kambourova 1992]
Cloning in Geobacillus stearothermophilus: expression in Bacillus subtilis [Kuruki 1988]
Purification in Geobacillus stearothermophilus: of the recombinant protein [Kuruki 1988]; to homogeneity [Kambourova 1992]
Names used in Geobacillus stearothermophilus: pullulanase type II (hydrolyzes (1-6)-alpha-D-glucosidic linkages in pullulan and (1-4)-alpha-linkages in other polysaccharides) [Kuruki 1988, Kambourova 1992]

Protein in Niallia circulans: studied in [Sata 1989, Kim 1995]
Natural substrates and products in Niallia circulans: amylopectin + H2O -> maltooligosaccharides + maltose (branched polysaccharides) [Sata 1989, Kim 1995]; pullulan + H2O -> maltotriose + ? [Sata 1989, Kim 1995]
Substrates and products in Niallia circulans: amylopectin + H2O -> maltooligosaccharides + maltose [Sata 1989, Kim 1995]; soluble starch -> maltotriose + maltose [Sata 1989]; amylose + H2O -> maltooligosaccharides + maltose [Kim 1995]; glycogen + H2O -> maltooligosaccharides + maltose [Kim 1995]; maltohexaose + H2O -> maltotriose + maltose + D-glucose + maltotetraose [Kim 1995]; maltopentaose + H2O -> maltotriose + maltose [Kim 1995]; maltotetraose + H2O -> maltose + glucose + maltotriose [Kim 1995]
Metals and ions in Niallia circulans: Cd2+ (highly stimulated) [Kim 1995]; Co2+ [Kim 1995]; Ni2+ [Kim 1995]
Inhibitors (-) in Niallia circulans: Mg2+ [Sata 1989]; Ag+ [Kim 1995]; Ba2+ [Kim 1995]; Ca2+ [Kim 1995]; Cu2+ [Kim 1995]; EDTA [Kim 1995]; Fe2+ [Kim 1995]; Hg2+ [Kim 1995]; Li+ [Kim 1995]; Mn2+ [Kim 1995]; Pb2+ [Kim 1995]; Sn2+ [Kim 1995]
Specific activity in Niallia circulans: 84.2 µmol/min/mg [Sata 1989]
Localisation in Niallia circulans: extracellular [Sata 1989]
Subunits in Niallia circulans: monomer (1 * 218000, gel electrophoresis) [Sata 1989]; monomer [Kim 1995]
Molecular weight in Niallia circulans: 218000 Da (1 * 218000, gel electrophoresis) [Sata 1989]; 218000-220000 Da (gel filtration, gel electrophoresis, amino acid analysis) [Sata 1989, Kim 1995]
pH optimum in Niallia circulans: 7 [Sata 1989]
pH range in Niallia circulans: 3-10 [Sata 1989]
Temperature optimum in Niallia circulans: 50 °C [Sata 1989]
Temperature range in Niallia circulans: 80 °C (not active above, pullulan) [Sata 1989]
pH stability in Niallia circulans: 5-8 [Sata 1989]
Thermal stability in Niallia circulans: 50 °C (instable above) [Sata 1989]
Names used in Niallia circulans: pullulanase type II (hydrolyzes (1-6)-alpha-D-glucosidic linkages in pullulan and (1-4)-alpha-linkages in other polysaccharides) [Sata 1989, Kim 1995]; amylase-pullulanase [Kim 1995]

Protein in Fervidobacterium pennivorans: Ven5 [Koch 1997, Bertoldo 1999, Lebbink 2000]
Natural substrates and products in Fervidobacterium pennivorans: amylopectin + H2O -> maltooligosaccharides + maltose (branched polysaccharides) [Koch 1997, Bertoldo 1999]; pullulan + H2O -> maltotriose + ? [Koch 1997, Bertoldo 1999]
Substrates and products in Fervidobacterium pennivorans: amylopectin + H2O -> maltooligosaccharides + maltose [Koch 1997, Bertoldo 1999]; amylose + H2O -> maltooligosaccharides + maltose [Koch 1997]; dextrin + H2O -> maltooligosaccharides + maltose [Koch 1997, Bertoldo 1999]; glycogen + H2O -> maltooligosaccharides + maltose [Koch 1997, Bertoldo 1999]; soluble starch -> maltotriose + maltose [Koch 1997, Bertoldo 1999]
Activators (+) in Fervidobacterium pennivorans: 2-mercaptoethanol [Bertoldo 1999]; dithiothreitol [Bertoldo 1999]
Inhibitors (-) in Fervidobacterium pennivorans: Cu2+ (at 5 mM) [Bertoldo 1999]; Cyclodextrins [Bertoldo 1999]; Fe2+ (at 5 mM) [Bertoldo 1999]; Guanidine HCl [Bertoldo 1999]; iodoacetamide [Bertoldo 1999]; N-bromosuccinimide [Bertoldo 1999]; Ni2+ (at 5 mM) [Bertoldo 1999]; Sodium dodecyl sulfate [Bertoldo 1999]; Urea [Bertoldo 1999]; Zn2+ (at 5 mM) [Bertoldo 1999]
Localisation in Fervidobacterium pennivorans: extracellular [Koch 1997]
Subunits in Fervidobacterium pennivorans: trimer (3 * 776000, SDS-PAGE) [Koch 1997]; monomer (crystallization data) [Lebbink 2000]
Molecular weight in Fervidobacterium pennivorans: 240000 Da (gel filtration, SDS-PAGE) [Koch 1997]; 776000 Da (3 * 776000, SDS-PAGE) [Koch 1997]
pH optimum in Fervidobacterium pennivorans: 6 [Koch 1997, Bertoldo 1999]
pH range in Fervidobacterium pennivorans: 5-8 [Koch 1997]
Temperature optimum in Fervidobacterium pennivorans: 85 °C [Koch 1997]; 80 °C [Bertoldo 1999]
Temperature range in Fervidobacterium pennivorans: 70-90 °C [Koch 1997]
Thermal stability in Fervidobacterium pennivorans: 70 °C (after 1 h, no loss of activity) [Koch 1997]; 80 °C (pH 6, after 2 h, 50% loss of activity) [Koch 1997, Bertoldo 1999]; 90 °C (pH 6, after 5 min, 50% loss of activity) [Koch 1997]
Crystal structure in Fervidobacterium pennivorans: in presence of inhibitor beta-cyclodextrin [Lebbink 2000]
Cloning in Fervidobacterium pennivorans: expression in Escherichia coli [Bertoldo 1999]
Purification in Fervidobacterium pennivorans: to homogeneity [Koch 1997]; of the recombinant protein [Bertoldo 1999]
Names used in Fervidobacterium pennivorans: pullulanase type I (hydrolyzes (1-6)-alpha-D-glucosidic linkages in pullulan) [Koch 1997, Bertoldo 1999]

Protein in Pyrococcus woesei: studied in [Rudiger 1995, Knapp 1995]
Natural substrates and products in Pyrococcus woesei: amylopectin + H2O -> maltooligosaccharides + maltose (branched polysaccharides) [Rudiger 1995]; pullulan + H2O -> maltotriose + ? [Rudiger 1995]
Substrates and products in Pyrococcus woesei: amylopectin + H2O -> maltooligosaccharides + maltose [Rudiger 1995]; dextrin + H2O -> maltooligosaccharides + maltose [Rudiger 1995]; soluble starch -> maltotriose + maltose [Rudiger 1995]
Metals and ions in Pyrococcus woesei: Ca2+ (highly stimulated) [Rudiger 1995]; Co2+ [Rudiger 1995]; Mn2+ (slightly stimulated) [Rudiger 1995]; Na2MoO4 [Rudiger 1995]; Na2WO4 [Rudiger 1995]; Mg2+ [Knapp 1995]
Activators (+) in Pyrococcus woesei: 2-mercaptoethanol (at 10 mM) [Rudiger 1995]; dithiothreitol (at 10 mM) [Rudiger 1995]; Triton X-100 (at 0.1%) [Rudiger 1995]
Inhibitors (-) in Pyrococcus woesei: Cr3+ [Rudiger 1995]; Cu2+ [Rudiger 1995]; Cyclodextrins [Rudiger 1995]; Fe2+ [Rudiger 1995]; Guanidine HCl (at 0.25 M) [Rudiger 1995]; iodoacetamide (at 10 mM) [Rudiger 1995]; N-bromosuccinimide [Rudiger 1995]; Ni2+ [Rudiger 1995]; Sodium dodecyl sulfate [Rudiger 1995]; Urea (at 6 M) [Rudiger 1995]; Zn2+ [Rudiger 1995]
Molecular weight in Pyrococcus woesei: 90000 Da (gel electrophoresis) [Rudiger 1995]
pH optimum in Pyrococcus woesei: 6 [Rudiger 1995]
pH range in Pyrococcus woesei: 5.5-9 [Rudiger 1995]
Temperature optimum in Pyrococcus woesei: 100 °C [Rudiger 1995]
Temperature range in Pyrococcus woesei: 80-120 °C (40% activity at 120°C) [Rudiger 1995]
Thermal stability in Pyrococcus woesei: 100 °C (after 4 h, 15% loss of activity) [Rudiger 1995]
Crystal structure in Pyrococcus woesei: vapour diffusion method [Knapp 1995]
Cloning in Pyrococcus woesei: expression in Escherichia coli [Rudiger 1995, Knapp 1995]
Purification in Pyrococcus woesei: of the recombinant protein [Rudiger 1995, Knapp 1995]
Names used in Pyrococcus woesei: amylase-pullulanase [Rudiger 1995]; pullulanase type II (hydrolyzes (1-6)-alpha-D-glucosidic linkages in pullulan and (1-4)-alpha-linkages in other polysaccharides) [Rudiger 1995]

Protein in Thermofilum pendens: Tpen_0210 (A1RWP0) [Li 2018a]
Substrates and products in Thermofilum pendens: alpha-cyclodextrin + H2O -> ? [Li 2018a]; amylopectin + H2O -> ? (the enzyme prefers to debranch the DP6-12 side chains of amylopectin at pH 4.5 and 100°C) [Li 2018a]; amylose + H2O -> ? [Li 2018a]; beta-cyclodextrin + H2O -> ? (in the initial stages, the ring-opening reactions of 6-O-glucosyl-beta-cyclodextrin, 6-O-maltosyl-beta-cyclodextrin and the debranching reactions of 6-O-maltooctaosyl-beta-cyclodextrin are firstly catalyzed. In the subsequent reactions, a serial of maltooligosaccharides are produced) [Li 2018a]; gamma-cyclodextrin + H2O -> ? (in the initial stages, the ring-opening reactions of gamma-cyclodextrin is firstly catalyzed. In the subsequent reactions, a serial of maltooligosaccharides are produced) [Li 2018a]; pullulan + H2O -> ? [Li 2018a]; starch + H2O -> ? [Li 2018a]
KM in Thermofilum pendens: for pullulan (Km-value: 0.08 mg/ml, pH 3.5, 95°C) [Li 2018a]; for amylose (Km-value: 0.71 mg/ml, pH 3.5, 95°C) [Li 2018a]; for amylopectin (Km-value: 3.95 mg/ml, pH 3.5, 95°C) [Li 2018a]; for starch (Km-value: 7.29 mg/ml, pH 3.5, 95°C) [Li 2018a]; 0.25 mM for alpha-cyclodextrin (pH 3.5, 95°C) [Li 2018a]; 0.71 mM for gamma-cyclodextrin (pH 3.5, 95°C) [Li 2018a]; 5.16 mM for beta-cyclodextrin (pH 3.5, 95°C) [Li 2018a]
kcat in Thermofilum pendens: 0.03 s-1 for gamma-cyclodextrin (pH 3.5, 95°C) [Li 2018a]; 0.09 s-1 for alpha-cyclodextrin (pH 3.5, 95°C) [Li 2018a]; 0.11 s-1 for beta-cyclodextrin (pH 3.5, 95°C) [Li 2018a]; 0.11 s-1 for amylose (pH 3.5, 95°C) [Li 2018a]; 0.73 s-1 for pullulan (pH 3.5, 95°C) [Li 2018a]; 1.67 s-1 for starch (pH 3.5, 95°C) [Li 2018a]; 1.69 s-1 for amylopectin (pH 3.5, 95°C) [Li 2018a]
kcat/KM in Thermofilum pendens: 0.02 mM-1 s-1 for beta-cyclodextrin (pH 3.5, 95°C) [Li 2018a]; 0.04 mM-1 s-1 for gamma-cyclodextrin (pH 3.5, 95°C) [Li 2018a]; 0.043 mM-1 s-1 for amylopectin (pH 3.5, 95°C) [Li 2018a]; 0.16 mM-1 s-1 for amylose (pH 3.5, 95°C) [Li 2018a]; 0.23 mM-1 s-1 for starch (pH 3.5, 95°C) [Li 2018a]; 0.36 mM-1 s-1 for alpha-cyclodextrin (pH 3.5, 95°C) [Li 2018a]; 8.79 mM-1 s-1 for pullulan (pH 3.5, 95°C) [Li 2018a]
Subunits in Thermofilum pendens: x * 65500, SDS-PAGE [Li 2018a]
Molecular weight in Thermofilum pendens: 65500 Da (SDS-PAGE) [Li 2018a]
pH range in Thermofilum pendens: 3.5 [Li 2018a]
Temperature optimum in Thermofilum pendens: 95-100 °C [Li 2018a]
Cloning in Thermofilum pendens: heterologously expressed in Escherichia coli [Li 2018a]
Names used in Thermofilum pendens: amylopullulanase [Li 2018a]; TPApu [Li 2018a]

Protein in Geobacillus thermocatenulatus: A0A1V0FWX7 [Li 2018c]
Substrates and products in Geobacillus thermocatenulatus: amylopectin + H2O -> ? (the enzyme specifically attacks alpha-1,6-linkages of branched oligosaccharides) [Li 2018c]; the enzyme has no activity toward alpha-1,4-glycosidic linkages [Li 2018c]; pullulan + H2O -> maltotriose + ? [Li 2018c]; soluble starch + H2O -> ? (the enzyme specifically attacks alpha-1,6-linkages of branched oligosaccharides) [Li 2018c]
Metals and ions in Geobacillus thermocatenulatus: CaCl2 (1 mM, 1.8fold activation. 5 mM, 66% loss of activity. 10 mM, 97% loss of activity) [Li 2018c]; MgCl2 (1 mM, 1.5fold activation. 5 mM, 1.8fold activation. 10 mM, 1.1fold activation) [Li 2018c]
Activators (+) in Geobacillus thermocatenulatus: dithiothreitol (10 mM, 2.4fold activation) [Li 2018c]; Triton X-100 (0.1%, 1.2fold activation. 1%, 1.3fold activation) [Li 2018c]
Inhibitors (-) in Geobacillus thermocatenulatus: alpha-cyclodextrin (1%, 99% inhibition) [Li 2018c]; CaCl2 (1 mM, 1.8fold activation. 5 mM, 66% loss of activity. 10 mM, 97% loss of activity) [Li 2018c]; CoCl2 (1 mM, 97% inhibition) [Li 2018c]; CuCl2 (1 mM, complete inhibition) [Li 2018c]; EDTA (5 mM, complete inhibition) [Li 2018c]; Urea (2 M, complete inhibition) [Li 2018c]; ZnSO4 (1 mM, complete inhibition) [Li 2018c]
KM in Geobacillus thermocatenulatus: for pullulan (pH 6.5, 70°C) [Li 2018c]
Specific activity in Geobacillus thermocatenulatus: 192.56 µmol/min/mg (Km-value: 22.4 mg/ml, 70 °C, pH 6.5, recombinant wild-type enzyme) [Li 2018c]
Variants in Geobacillus thermocatenulatus: different N-terminally domain truncated (730T) or spliced (730T-U1 and 730T-U2) mutants are constructed. Truncating the N-terminal 85 amino acids decreases the Km value and does not change its optimum pH. Wild-type enzyme can exhibit almost entirely soluble expression, but inclusion bodies are formed after truncating 85 amino acids from its N-terminus. This indicates that the N-terminal 85 amino acids of PulGT are responsible for ensuring secretory protein folding and maintaining its stability [Li 2018c]
Molecular weight in Geobacillus thermocatenulatus: 80000 Da (SDS-PAGE) [Li 2018c]; 80370 Da (calculated from sequence) [Li 2018c]
pH optimum in Geobacillus thermocatenulatus: 6.5 (sodium phosphate buffer, wild-type enzyme) [Li 2018c]
pH range in Geobacillus thermocatenulatus: 5-9 (pH 5.0: about 80% of maximal activity, pH 9.0: about 35% of maximal activity, wild-type enzyme) [Li 2018c]
Temperature optimum in Geobacillus thermocatenulatus: 70 °C (wild-type enzyme) [Li 2018c]
Temperature range in Geobacillus thermocatenulatus: 50-80 °C (50°C: about 60% of maximal activity, 80°C: about 30% of maximal activity, wild-type enzyme) [Li 2018c]
pI in Geobacillus thermocatenulatus: 5.53 (calculated from sequence) [Li 2018c]
pH stability in Geobacillus thermocatenulatus: 5 (4°C, 60 min, 75% residual activity, wild-type enzyme) [Li 2018c]; 6 (4°C, 60 min, 90% residual activity, wild-type enzyme) [Li 2018c]; 7 (4°C, 60 min, 85% residual activity, wild-type enzyme) [Li 2018c]; 8 (4°C, 60 min, 70% residual activity, wild-type enzyme) [Li 2018c]; 9 (4°C, 60 min, 55% residual activity, wild-type enzyme) [Li 2018c]
Thermal stability in Geobacillus thermocatenulatus: 60 °C (3 h, about 45% loss of activity. 1 h, about 20% loss of activity, wild-type enzyme) [Li 2018c]; 70 °C (3 h, about 75% loss of activity. 1 h, about 20% loss of activity, wild-type enzyme) [Li 2018c]
Cloning in Geobacillus thermocatenulatus: expression in Escherichia coli BL21 (DE3) [Li 2018c]
Application in Geobacillus thermocatenulatus: food industry (the enzyme can be used directly for maize starch saccharification without adjusting the pH, which reduces cost and improves efficiency) [Li 2018c]
Names used in Geobacillus thermocatenulatus: pulGT [Li 2018c]

References:
[Sata 1989] Sata, H.; Umeda, M.; Kim, C.; Taniguchi, H.; Maruyama, Y. Amylase-pullulanase enzyme by B. circulans F-2 (1989), Biochim. Biophys. Acta, 991, 388-394.
[Kuruki 1988] Kuruki, T.; Park, J.; Okada, S.; Imanaka, T. Purification and characterization of thermostable pullulanase from Bacillus stearothermophilus and molecular cloning and expression of the gene in Bacillus subtilis (1988), Appl. Environ. Microbiol., 54, 2881-2883.
[Saha 1988] Saha, B.C.; Mathupala, S.P.; Zeikus, J.G. Purification and characterization of a highly thermostable novel pullulanase from Clostridium thermohydrosulfuricum (1988), Biochem. J., 252, 343-348.
[Melasniemi 1987] Melasniemi, H. Characterization of alpha-amylase and pullulanase activities of Clostridium thermohydrosulfuricum. Evidence for a novel thermostable amylase (1987), Biochem. J., 246, 193-197.
[Hyun 1985] Hyun, H.H.; Zeikus, J.G. General biochemical characterization of thermostable pullulanase and glucoamylase from Clostridium thermohydrosulfuricum (1985), Appl. Environ. Microbiol., 49, 1168-1173.
[Yamada 1981a] Yamada, J. Purification of debranching enzyme from mature rice seeds (1981), Agric. Biol. Chem., 45, 1269-1270.
[Yamada 1979] Yamada, J.; Izawa, M. A debranching enzyme of rice seeds at milky stage, its purification and substrate specifities (1979), Agric. Biol. Chem., 43, 37-44.
[Nakamura 1975] Nakamura, N.; Watanabe, K.; Horikoshi, K. Purification and some properties of alkaline pullulanase from a strain of Bacillus no. 202-1, an alkalophilic microorganism (1975), Biochim. Biophys. Acta, 397, 188-193.
[Spreinat 1990] Spreinat, A.; Antranikian, G. Purification and properties of a thermostable pullulanase from Clostridium thermohydrosulfurogenes EM1 which hydrolyses both alpha-1,6 and alpha-1,4-glycosidic linkages (1990), Appl. Microbiol. Biotechnol., 33, 511-518.
[Kambourova 1992] Kambourova, M.S.; Emanuilova, E.I. Purification and general biochemical properties of thermostable pullulanase from Bacillus stearothermophilus G-82 (1992), Appl. Biochem. Biotechnol., 33, 193-203.
[Kim 1993] Kim, C.H.; Choi, H.I.; Lee, D.S. Purification and biochemical properties of an alkaline pullulanase from alkalophilic Bacillus sp. S-1 (1993), Biosci. Biotechnol. Biochem., 57, 1632-1637.
[Kim 1995] Kim, C.H.; Kim, Y.S. Substrate specificity and detailed characterization of a bifunctional amylase-pullulanase enzyme from Bacillus circulans F-2 having two different active sites on one polypeptide (1995), Eur. J. Biochem., 227, 687-693.
[Rudiger 1995] Rudiger, A.; Jorgensen, P.L.; Antranikian, G. Isolation and characterization of a heat-stable pullulanase from the hyperthermophilic archaeon Pyrococcus woesei after cloning and expression of its gene in Escherichia coli (1995), Appl. Environ. Microbiol., 61, 567-575.
[Knapp 1995] Knapp, S.; Rudiger, A.; Antranikian, G.; Jorgensen, P.L.; Ladenstein, R. Crystallization and preliminary crystallographic analysis of an amylopullulanase from the hyperthermophilic archaeon Pyrococcus woesei (1995), Proteins, 23, 595-597.
[Koch 1997] Koch, R.; Canganella, F.; Hippe, H.; Jahnke, K.D.; Antranikian, G. Purification and properties of a thermostable pullulanase from a newly isolated thermophilic anaerobic bacterium Fervidobacterium pennavorans Ven5 (1997), Appl. Environ. Microbiol., 63, 1088-1094.
[Bertoldo 1999] Bertoldo, C.; Duffner, F.; Jorgensen, P.L.; Antranikian, G. Pullulanase type I from Fervidobacterium pennavorans Ven5: cloning, sequencing, and expression of the gene and biochemical characterization of the recombinant enzyme (1999), Appl. Environ. Microbiol., 65, 2084-2091.
[Lebbink 2000] Lebbink, J.H.; Bertoldo, C.; Tibbelin, G.; Andersen, J.T.; Duffner, F.; Antranikian, G.; Ladenstein, R. Crystallization and preliminary X-ray crystallographic studies of the thermoactive pullulanase type I, hydrolyzing alpha-1,6 glycosidic linkages, from Fervidobacterium pennivorans Ven5 (2000), Acta Crystallogr. Sect. D, 56, 1470-1472.
[Kunamneni 2006] Kunamneni, A.; Singh, S. Improved high thermal stability of pullulanase from a newly isolated thermophilic Bacillus sp. AN-7 (2006), Enzyme Microb. Technol., 39, 1399-1404.
[Yamasaki 2008] Yamasaki, Y.; Nakashima, S.; Konno, H. Pullulanase from rice endosperm (2008), Acta Biochim. Pol., 55, 507-510.
[Fujita 2009] Fujita, N.; Toyosawa, Y.; Utsumi, Y.; Higuchi, T.; Hanashiro, I.; Ikegami, A.; Akuzawa, S.; Yoshida, M.; Mori, A.; Inomata, K.; Itoh, R.; Miyao, A.; Hirochika, H.; Satoh, H.; Nakamura, Y. Characterization of pullulanase (PUL)-deficient mutants of rice (Oryza sativa L.) and the function of PUL on starch biosynthesis in the developing rice endosperm (2009), J. Exp. Bot., 60, 1009-1023.
[Li 2009] Li, Q.F.; Zhang, G.Y.; Dong, Z.W.; Yu, H.X.; Gu, M.H.; Sun, S.S.; Liu, Q.Q. Characterization of expression of the OsPUL gene encoding a pullulanase-type debranching enzyme during seed development and germination in rice (2009), Plant Physiol. Biochem., 47, 351-358.
[Li 2018a] Li, X.; Zhao, J.; Fu, J.; Pan, Y.; Li, D. Sequence analysis and biochemical properties of an acidophilic and hyperthermophilic amylopullulanase from Thermofilum pendens (2018), Int. J. Biol. Macromol., 114, 235-243 .
[Li 2018c] Li, L.; Dong, F.; Lin, L.; He, D.; Wei, W.; Wei, D. N-Terminal domain truncation and domain insertion-based engineering of a novel thermostable type I pullulanase from Geobacillus thermocatenulatus (2018), J. Agric. Food Chem., 66, 10788-10798 .